Type: microRNA
Organism: Homo sapiens

Curated causal relations that act on it:
1. MYC (Myc proto-oncogene protein) represses the expression of [this microRNA] by transcriptional regulation.
  Evidence (PMID 16731620; Mus musculus): Moreover, both loci encoding miR-1, miR-1-1, and miR-1-2, and two of the three encoding miR-133, miR-133a-1 and miR-133a-2, are strongly induced during myogenesis.[…]By using CHIP analysis, we demonstrate that the myogenic factors Myogenin and MyoD bind to regions upstream of these microRNAs and, therefore, are likely to regulate their expression.

Regulated entity: miR-23b
Identifier: URS0000283D0A_9606